Glycine biosynthesis in Rickettsia rickettsii (strain Sheila Smith)

Class: Amino-acid biosynthesis

Sub-pathway: glycine from L-serine
Step 1 of 1: Serine hydroxymethyltransferase, gene glyA (A1G_06305), UniProt A8GTI9, EC 2.1.2.1
  (6R)-5,10-methylene-5,6,7,8-tetrahydrofolate + glycine + H2O = (6S)-5,6,7,8-tetrahydrofolate + L-serine [RHEA:15481]
  Cofactors: pyridoxal 5'-phosphate
  Location: Cytoplasm
  Evidence for the pathway: by sequence model
